Pathway figure: Mapping of the differential metabolites to the KEGG amino acid biosynthetic pathway (map01230)
Paper: Integrated gut microbiota and metabolomic profiling reveals key associations between amino acid levels and gut microbial composition in patients with obesity. Musen Qi, et al. Front Nutr. 2025;12(NA). PMC12591972, F9

Caption: Mapping of the differential metabolites to the KEGG amino acid biosynthetic pathway (map01230). We selected the pathway with the largest number of enriched entries. This pathway diagram illustrates the modular architecture of the biosynthesis routes for 20 amino acids. Colored nodes denote metabolites identified as differentially abundant. In the between-group comparison, tryptophan,tyrosine, and glutamine show upward trends within the pathway, whereas valine, leucine and ornithine show downward trends. Differential abundance was defined using VIP > 1.0, |log2FC| ≥ 0.5, and FDR < 0.05 as criteria. KEGG enrichment analysis identified amino acid biosynthesis as the most enriched pathway
